MNXR200010: reaction in the MetaNetX namespace

Reaction: D-arabinitol (MNXM1018) [side 1] + an [HPr protein]-Npi-phospho-L-histidine (MNXM162243) [side 2] = an [HPr]-L-histidine (MNXM162244) [side 2] + D-arabinitol 1-phosphate (MNXM3247) [side 2]
Mass and charge balanced. Transport between compartments.
Compounds:
- D-arabinitol (MNXM1018; chebi:18333), C5H12O5, charge 0, SMILES OC[C@@H](O)C(O)[C@H](O)CO
- an [HPr protein]-Npi-phospho-L-histidine (MNXM162243; metacycM:Hpr-pi-phospho-L-histidines), C6H6N3O4P*2, charge -2, SMILES [*]N[C@@H](CC1=CN=CN1P(=O)([O-])[O-])C([*])=O
- an [HPr]-L-histidine (MNXM162244; metacycM:Hpr-Histidine), C6H7N3O*2, charge 0, SMILES [*]N[C@@H](CC1=CNC=N1)C([*])=O
- D-arabinitol 1-phosphate (MNXM3247; chebi:58566), C5H11O8P, charge -2, SMILES O=P([O-])([O-])OC[C@@H](O)[C@H](O)[C@H](O)CO
EC numbers: 2.7.1

The same reaction in each source database:
- MetaCyc RXN-23377: an [HPr protein]-Npi-phospho-L-histidine [inside] + D-arabinitol [outside] => D-arabinitol 1-phosphate [inside] + an [HPr]-L-histidine [inside]
